Autophagy induction limits SARS-CoV-2 growth in vitro
SARS-CoV-2-mediated dysregulation of metabolism and autophagy uncovers host-targeting antivirals. Nils C. Gassen, et al. Nat Commun. 2021;12:3818. PMC8217552, F4

Schematic representation of autophagy signaling indicating site of action of small-molecule compounds (orange columns) or siRNA knockdown (green columns) used for pathway modulation. VeroFM cells were infected with SARS-CoV-2 (MOI = 0.0005) and treated with the indicated compounds: polyamines spermidine (spd, 100 µM) and spermine (spm, 100 µM), AMPK modulator AICAR (25 µM), mTORC1 inhibitor rapamycin (rap, 300 nM), VPS34 and ULK1 inhibitors SAR405 (1 µM) and MRT68921 (5 µM), AKT1 inhibitor MK-2206 (1 µM), BECN1-stabilizers SMIP004 (S004, 10 µM), valinomycin (val, 5 µM), niclosamide (nic, 10 µM) or DMSO (vehicle, dashed lines). For siRNA knockdown, VeroFM cells were transfected with 60 nM siRNA targeting ATG5, ATG7, FIP200, BECN1, and infected with SARS-CoV-2 48 h later. SARS-CoV-2 infectious virus particle units (PFU) and genome equivalents (GE) per ml were determined by plaque assay and real-time RT-PCR at 24 h p.i., respectively. Data are presented as fold differences (see Supplementary Fig. for unprocessed data). In all panels, error bars =SEM derived from n = 3 (n = 2 for spd, spm, AICAR) biologically independent samples from one experiment. Statistics were done for experiments with n = 3 using a two-way ANOVA, Dunnett’s, and one-way ANOVA for siRNA knockdown experiments (green). Compounds with significant SARS-CoV-2 inhibition (spm, spd, MK-2206, S004, val, nic) in VeroFM cells were confirmed in Calu-3 cells (see Supplementary Fig. f–g). p ≤ 0.05 (*), p ≤ 0.01 (**), p ≤ 0.001 (***), p ≤ 0.0001 (****), p > 0.05 (not significant, ns). Abbreviations: AICAR, 5-Aminoimidazole-4-carboxamide ribonucleotide; AKT1, RAC-alpha serine/threonine-protein kinase; AMPK, AMP-activated protein kinase; ATG5, autophagy-related 5; ATG7, ubiquitin-like modifier-activating enzyme ATG7; ATG12, ubiquitin-like protein ATG12; aut, autophagosome; BECN1, Beclin-1 protein; CLEAR, coordinated lysosomal expression and regulation; cmpd, compound; EP300, histone acetyltransferase p300; elF5AH, eukaryotic translation initiation factor 5A, hypusinated; FIP200, FAK family kinase-interacting protein of 200 kDa; FKBP51, 51 kDa FK506-binding protein; GE, genome equivalents; lys, lysosome; mTORC1, mechanistic target of rapamycin complex 1; nic, niclosamide; PFU, plaque-forming units; phag, phagophore; PHLPP, PH domain leucine-rich repeat-containing protein phosphatase; rap, rapamycin; S004, SMIP-004; SKP2, S-phase kinase-associated protein 2; spd, spermidine; spm, spermine; TFEB, transcription factor EB; ULK1, unc-51-like kinase 1; val, valinomycin; VPS34, phosphatidylinositol 3-kinase catalytic subunit type 3.

Candidate Homo sapiens genes, from OCR of the figure and alias matching: TFEB, ATG5, ATG12, ATG7, EIF5A, AKT1, EP300, SKP2, BECN1, ULK1
